Ortholog: adrenomedullin
KEGG ortholog K12333
Symbol: ADM

Pathways:
Neuroactive ligand-receptor interaction (map04080)
Vascular smooth muscle contraction (map04270)

Functional classification:
KEGG Orthology (KO) > Brite Hierarchies > Protein families: signaling and cellular processes > Cytokines and neuropeptides
Cytokines and neuropeptides > Neuropeptides > Neuropeptides (GPCR binding)

Genes in model organisms:
Homo sapiens (human): ADM
Mus musculus (house mouse): Adm
Rattus norvegicus (rat): Adm
Danio rerio (zebrafish): adma

References:
Kitamura K et al. Cloning and characterization of cDNA encoding a precursor for human adrenomedullin. Biochem Biophys Res Commun 194:720-5 (1993) PMID:7688224
